Complex: High-throughput cluster 299
Organism: Saccharomyces cerevisiae S288C
Source: YHTP2008, clusters from affinity purification and mass spectrometry

Subunits:
- LCB1
- LCB2

Related known complex: serine C-palmitoyltransferase complex